Reactions and enzymes of one metabolic pathway
- O-demethylpuromycin O-methyltransferase (EC 2.1.1.38): S-adenosyl-L-methionine + N-acetyl-O-demethylpuromycin = S-adenosyl-L-homocysteine + N-acetylpuromycin
   note: DmpM   Ref.1. The Journal of Biological chemistry; vol.271, No.3, Jan 19,   pp.1579-1590, 1996; natural substrates
   ids: KEGG R05676; MetaCyc RXN-9452; BRENDA BS319688
- no enzyme assigned: S-adenosyl-L-methionine + N-acetyl-N6,N6,O-tridemethylpuromycin = H+ + N-acetyl-N6,O-didemethylpuromycin + S-adenosyl-L-homocysteine
   note: natural substrates
   ids: MetaCyc RXN-9450
- no enzyme assigned: S-adenosyl-L-methionine + N-acetyl-N6,O-didemethylpuromycin = H+ + N-acetyl-O-demethylpuromycin + S-adenosyl-L-homocysteine
   note: natural substrates
   ids: MetaCyc RXN-9451
- no enzyme assigned: 3'-dehydro-ATP = 3'-amino-3'-deoxyATP
   note: natural substrates
   ids: MetaCyc RXN-9445
- no enzyme assigned: 3'-amino-3'-deoxyadenosine + L-tyrosine = N6,N6,O-tridemethylpuromycin + H2O
   note: natural substrates
   ids: MetaCyc RXN-9448
- no enzyme assigned: N6,N6,O-tridemethylpuromycin + acetyl-CoA = H+ + N-acetyl-N6,N6,O-tridemethylpuromycin + coenzyme A
   note: natural substrates
   ids: MetaCyc RXN-9449
- no enzyme assigned: N-Acetylpuromycin + H2O <=> Puromycin + Acetate
   note: NapH, N-acetylpuromycin N-acetylhydrolase   Ref.1. The Journal of Biological chemistry; vol.271, No.3, Jan 19,   pp.1579-1590, 1996; natural substrates
   ids: KEGG R05677; MetaCyc RXN-9453
- no enzyme assigned: 3'-amino-3'-deoxyATP + H2O = 3'-amino-3'-deoxy-AMP + diphosphate + H+
   note: natural substrates
   ids: MetaCyc RXN-9446
- no enzyme assigned: 3'-amino-3'-deoxy-AMP + H2O = 3'-amino-3'-deoxyadenosine + phosphate
   note: natural substrates
   ids: MetaCyc RXN-9447
- no enzyme assigned;  (EC 1): ATP + NAD+ <=> 3'-Keto-3'-deoxy-ATP + NADH + H+
   note: Pur10, putative oxidoreductase   Ref.1. The Journal of Biological chemistry; vol.271, No.3, Jan 19,   pp.1579-1590, 1996; natural substrates
   ids: KEGG R05668; MetaCyc RXN-9444
Gene names in square brackets are Swiss-Prot proteins with that EC number.

Pathway: puromycin biosynthesis (MetaCyc pathway; reactions matched in BKMS-react)